Text mining of the figure suggests these Homo sapiens genes: KEAP1, GSK3B, BACH1, HMOX1, MAF, HIF1A

Caption: Hmox1 transcriptional regulation. (A) At steady state, Nrf2 is bound to Keap1 in the cytoplasm and targeted for proteasomal degradation. Bach‐1 is bound to Maf at the promoter region of the hmox1, suppressing its transcription. (B) During cellular stress, hmox1 expression is activated in several ways: mitogen-activated protein kinase (MAPKs) and protein kinase C (PKC) phosphorylate Nrf2. This stabilizes Nrf2, leading to its translocation into the nucleus. PI3K/AKT inhibits GSK3β. When activated, GSK3β facilitates the ubiquitination and proteasomal degradation of Nrf2. Once in the nucleus, Nrf2 displaces Bach‐1 at the hmox1 promoter leading to transcription. (C) HIF-1 is a heterodimer composed of HIF-1α and HIF-1β. HIF-1α phosphorylation leads to its translocation to the nucleus and association to HIF-1β and CBP/p300, thus inducing hmox1 transcription. (D) Phosphorylation of c-Fos and c-Jun leads to their translocation to the nucleus and formation of the AP-1 complex, which induces hmox1 expression; (E) NF-κB is sequestered in the cytosol under basal conditions by the inhibitor IκB. Phosphorylation results in the proteasomal degradation of IĸB and the consequent release and nuclear translocation of NF-κB dimers (p50/p65) which targets hmox1 activation. A complex crosstalk between NF-κB and Nrf2 can also inhibit hmox1 transcription.
Paper: Targeting the Heme Oxygenase 1/Carbon Monoxide Pathway to Resolve Lung Hyper-Inflammation and Restore a Regulated Immune Response in Cystic Fibrosis. Caterina Di Pietro, et al. Front Pharmacol. 2020;11:1059. PMC7372134, F2
Pathway figure: Hmox1 transcriptional regulation
